MNXR192364: tetracycline:FADH2 oxidoreductase (7-halogenating)

Reaction: FADH2 (MNXM1105762) + 2 H(+) (MNXM1) + O2 (MNXM735438) + chloride (MNXM735978) + tetracycline (MNXM97613) = FAD (MNXM1364149) + 7-chlorotetracycline (MNXM46525) + 2 H2O (WATER)
Mass and charge balanced.
EC numbers: 1.14.19.49 (tetracycline 7-halogenase)

The same reaction in each source database:
- KEGG R11478 (tetracycline:FADH2 oxidoreductase (7-halogenating)): Tetracycline + FADH2 + Cl- + Oxygen + H+ <=> Chlortetracycline + FAD + 2 H2O
- MetaCyc RXN-17996: tetracycline + dioxygen + chloride + FADH2 => 7-chlorotetracycline + 2 H2O + FAD + H+
- Rhea 50712: tetracycline + FADH2 + chloride + O2 = 7-chlorotetracycline + FAD + 2 H2O + H(+)
- ModelSEED rxn47665: O2 + Cl- + FADH2 + Tetracycline = 2 H2O + FAD + Chlortetracycline
